NAD(+) biosynthesis in Nostoc sp. (strain PCC 7120 / SAG 25.82 / UTEX 2576)

Class: Cofactor biosynthesis

Sub-pathway: deamido-NAD(+) from nicotinate D-ribonucleotide
Step 1 of 1: Probable nicotinate-nucleotide adenylyltransferase, gene nadD (all5063), UniProt Q8YM77, EC 2.7.7.18
  nicotinate beta-D-ribonucleotide + ATP + H(+) = deamido-NAD(+) + diphosphate [RHEA:22860]
  Evidence for the pathway: by sequence model

Sub-pathway: iminoaspartate from L-aspartate (oxidase route)
Step 1 of 1: L-aspartate oxidase, gene nadB (alr1217), UniProt Q8YXJ6, EC 1.4.3.16
  L-aspartate + O2 => iminosuccinate + H2O2 [RHEA:25876]
  Cofactors: FAD
  Location: Cytoplasm
  Function: Catalyzes the oxidation of L-aspartate to iminoaspartate, the first step in the de novo biosynthesis of NAD(+).
  Evidence for the pathway: by similarity

Sub-pathway: quinolinate from iminoaspartate
Step 1 of 1: Quinolinate synthase, gene nadA (all4673), UniProt Q8YN94, EC 2.5.1.72
  iminosuccinate + dihydroxyacetone phosphate => quinolinate + phosphate + 2 H2O + H(+) [RHEA:25888]
  Cofactors: [4Fe-4S] cluster
  Location: Cytoplasm
  Evidence for the pathway: by sequence model
